SIN3A complex
Signalling relations curated in SPIKE. Organism: Homo sapiens.
Protein lysine deacetylase complex: Histons being their most important targets.

- Complex with members: HDAC1, HDAC2, SIN3A, RBP1, RBBP7, RBBP4, ARID4B, SUDS3, SAP30, BRMS1, SAP18, ING1, ING2
- Upstream: ING1 activates (+) SIN3A complex by physical interaction, acting on HDAC1 [Chi 2010, PMID 20574448]
- Upstream: ING2 activates (+) SIN3A complex by physical interaction, acting on HDAC1 [Chi 2010, PMID 20574448]
- Upstream: NorC activates (+) SIN3A complex by physical interaction, acting on HDAC1 [Mayer 2006, PMID 16678107] [McStay 2008, PMID 18616426]
- Downstream: SIN3A complex inhibits (-) MYC [Chi 2010, PMID 20574448]
- Downstream: SIN3A complex inhibits (-) CCND1. By histones  deacetylation [Chi 2010, PMID 20574448]